# Hop-interacting protein THI032 (Solyc12g099930.1, UniProt G8Z261)

Organism: not recorded

## Reactions catalysed
Glyoxylic acid + L-Glutamic acid => Glycine + Oxoglutaric acid